Escaping KRAS: Gaining Autonomy and Resistance to KRAS Inhibition in KRAS Mutant Cancers
Escaping KRAS: Gaining Autonomy and Resistance to KRAS Inhibition in KRAS Mutant Cancers. Yuta Adachi, et al. Cancers (Basel). 2021 Oct;13(20):5081. PMC8533927, F2

Mechanisms of resistance to KRAS G12C inhibitors. Inhibition of MAPK signaling by G12C inhibitors induces feedback reactivation of MAPK via multiple receptor tyrosine kinases, including FGFR1 and ERBB family members. While FGFR1 and ERBB3 reactivate the MAPK signaling pathway through adaptor protein SHP2, IGF1R leads to SHP2-independent activation of the PI3K signaling pathway. Additionally, activation of EGFR and Aurora kinase following KRAS G12C inhibitor treatment leads to protein synthesis and activation of KRAS G12C. The newly synthesized and activated G12C proteins are resistant to KRAS G12C inhibition due to their GTP-bound form. Furthermore, mutations in MAPK proteins can induce constitutive MAPK activation in the presence of KRAS G12C inhibitors. Activation of PI3K and MAPK leads to transcription of genes related to cell proliferation and survival (black arrow). Abbreviations: EGFR, Epidermal growth factor receptor; ERBB, Erb-B2 Receptor Tyrosine Kinase; FGFR1, Fibroblast growth factor receptor 1; IGF1R, Insulin-like growth factor 1 receptor; MAPK, Mitogen-activated protein kinase; SHP2, Src homology region 2 domain-containing phosphatase 2.

Candidate Homo sapiens genes, from OCR of the figure and alias matching: KRAS, IGF1R, AURKA, FGFR1, ERBB2, ERBB3
